# PEPD
Organism: Homo sapiens
Identifier: P12955
Protein name: Xaa-Pro dipeptidase

Regulation collected from pathway and interaction resources:
- Binding partners, no direction known: ATXN1 [HPRD, IntAct, SPIKE; PMID 16713569, 32814053]; PEPD [HINT, HPRD; PMID 28677335, 30066404, 32598484, 33877262, 2705457]

Intercellular roles and location: adhesion, cell adhesion, intracellular, plasma membrane, receptor, secreted enzyme, secreted peptidase